EC 3.4.14.13: gamma-D-glutamyl-L-lysine dipeptidyl-peptidase (BRENDA)
Reaction: The enzyme releases L-Ala-gamma-D-Glu dipeptides from cell wall peptides via cleavage of an L-Ala-gamma-D-Glu-/-L-Lys bond
Class: Hydrolases > Acting on peptide bonds (peptidases) > Dipeptidyl-peptidases and tripeptidyl-peptidases
Synonyms: BcYkfC, gamma-D-glutamyl-L-lysine endopeptidase, YkfC

Xu, Q.; Abdubek, P.; Astakhova, T.; Axelrod, H.L.; Bakolitsa. C.; et. al. Structure of the gamma-D-glutamyl-L-diamino acid endopeptidase YkfC from Bacillus cereus in complex with L-Ala-gamma-D-Glu: insights into substraterecognition by NlpC/P60 cysteine peptidases (2010), Acta Crystallogr. Sect. F, 66, 1354-1364.
Organisms: Bacillus cereus, Bacillus cereus ATCC 10987
Protein: ykfC (Q736M3) [Bacillus cereus, Bacillus cereus ATCC 10987]
Crystal structure: structure of the gamma-D-glutamyl-L-diamino acid endopeptidase YkfC from Bacillus cereus in complex with L-Ala-gamma-D-Glu, 1.8 A resolution [Bacillus cereus]
Cloning: selenomethionine derivative of BcYkfC is expressed in Escherichia coli with an N-terminal TEV-cleavable His tag [Bacillus cereus]
Names used: BcYkfC [Bacillus cereus]; YkfC [Bacillus cereus]

Schmidt, D.M.; Hubbard, B.K.; Gerlt, J.A. Evolution of enzymatic activities in the enolase superfamily: functional assignment of unknown proteins in Bacillus subtilis and Escherichia coli as L-Ala-D/L-Glu epimerases (2001), Biochemistry, 40, 15707-15715.
Organisms: Bacillus subtilis, Bacillus subtilis 168
Protein: ykfC (O35010) [Bacillus subtilis, Bacillus subtilis 168]
Natural substrates and products: L-Ala-gamma-D-Glu-L-Lys-D-Ala-D-Ala + H2O -> L-Ala-D-Glu + L-Lys-D-Ala-D-Ala (the enzyme from is involved in the recycling of the murein peptide) [Bacillus subtilis, Bacillus subtilis 168]
Substrates and products: L-Ala-gamma-D-Glu-L-Lys + H2O -> L-Ala-D-Glu + L-Lys [Bacillus subtilis, Bacillus subtilis 168]; L-Ala-gamma-D-Glu-L-Lys-D-Ala + H2O -> L-Ala-D-Glu + L-Lys-D-Ala [Bacillus subtilis, Bacillus subtilis 168]; L-Ala-gamma-D-Glu-L-Lys-D-Ala-D-Ala + H2O -> L-Ala-D-Glu + L-Lys-D-Ala-D-Ala (the enzyme is specific for the gamma-D-Glu-L-Lys bond. No activity with L-Ala-D-Glu-L-Lys-D-Ala-D-Ala or L-Ala-gamma-L-Glu-L-Lys-D-Ala-D-Ala) [Bacillus subtilis, Bacillus subtilis 168]
KM: 0.12 mM for L-Ala-gamma-D-Glu-L-Lys-D-Ala (pH and temperature not specified in the publication) [Bacillus subtilis]; 0.29 mM for L-Ala-gamma-D-Glu-L-Lys (pH and temperature not specified in the publication) [Bacillus subtilis]; 0.31 mM for L-Ala-gamma-D-Glu-L-Lys-D-Ala-D-Ala (pH and temperature not specified in the publication) [Bacillus subtilis]
kcat: 1.2 s-1 for L-Ala-gamma-D-Glu-L-Lys (pH and temperature not specified in the publication) [Bacillus subtilis]; 2.6 s-1 for L-Ala-gamma-D-Glu-L-Lys-D-Ala (pH and temperature not specified in the publication) [Bacillus subtilis]; 5.7 s-1 for L-Ala-gamma-D-Glu-L-Lys-D-Ala-D-Ala (pH and temperature not specified in the publication) [Bacillus subtilis]
kcat/KM: 4.1 mM-1 s-1 for L-Ala-gamma-D-Glu-L-Lys (pH and temperature not specified in the publication) [Bacillus subtilis]; 18 mM-1 s-1 for L-Ala-gamma-D-Glu-L-Lys-D-Ala-D-Ala (pH and temperature not specified in the publication) [Bacillus subtilis]; 22 mM-1 s-1 for L-Ala-gamma-D-Glu-L-Lys-D-Ala (pH and temperature not specified in the publication) [Bacillus subtilis]
Function: physiological function (the enzyme is involved in the recycling of the murein peptide) [Bacillus subtilis]
pH optimum: 8.5 (assay at) [Bacillus subtilis]
Temperature optimum: 37 °C (assay at) [Bacillus subtilis]
Storage: -20°C, 40% glycerol, significant loss of activity [Bacillus subtilis]; 4°C, stable in absence of glycerol for 48h [Bacillus subtilis]
Purification: His-tagged enzyme [Bacillus subtilis]
Names used: gamma-D-glutamyl-L-lysine endopeptidase [Bacillus subtilis]; YkfC [Bacillus subtilis]